MIR1255A (microRNA 1255a)
Signalling relations curated in SPIKE. Organism: Homo sapiens.

Downstream: MIR1255A inhibits (-) LIN28A by mrna stability [Zhong 2010, PMID 20947512]